CACNA2D2 (Homo sapiens): relations recorded in HumanCyc
These relations were computed from reaction records, so a cited paper may support only one of the underlying steps.

CACNA2D2 catalyses a step that follows the step catalysed by SLC24A1 [PMID 1309948, 2457808, 2844759, 5961668, 6218823, 8107964 and 56 more]; SLC8A3 [PMID 1309948, 1374913, 2457808, 2844759, 5961668, 6218823 and 68 more].
CACNA2D2 catalyses a step that precedes the step catalysed by SLC24A1 [PMID 1309948, 2457808, 2844759, 5961668, 6218823, 8107964 and 56 more]; SLC8A3 [PMID 1309948, 1374913, 2457808, 2844759, 5961668, 6218823 and 54 more].
CACNA2D2 controls transport of the chemical calcium(2+) [PMID 1309948, 2457808, 2844759, 5961668, 6218823, 7641683 and 63 more].